ASAH1 (Homo sapiens): relations recorded in Comparative Toxicogenomics Database
This database curates links between chemicals and genes. Its gene-to-gene pairs are inferred by rule, often only because both genes are linked to the same chemical, so the cited papers may not show a direct effect.

ASAH1 changes the state of NFKB1 [PMID 9973483, 10399097]; PLAT [PMID 10399097, 11107162]; RELA [PMID 9973483, 10399097]; SERPINE1 [PMID 10399097, 11107162]; TP53 [PMID 10399097, 25195822].
ASAH1 controls production of ceramide [PMID 10399097].
ASAH1 has its expression controlled by NOG [PMID 27188386]; TP53 [PMID 15016801].
ASAH1 has its state changed by CXCL8 [PMID 25435355, 28238931]; HSPA1A [PMID 25435355, 31730894].
ASAH1 is affected by 1-[(4-chlorophenyl)-phenylmethyl]-4-methylpiperazine [PMID 15342952]; 17beta-hydroxy-5alpha-androstan-3-one [PMID 29581250]; 2,3,7,8-tetrachlorodibenzodioxine [PMID 23152189, 34747641]; 4,4'-sulfonyldiphenol [PMID 34186270]; 5-fluorouracil; 8'-apo-beta,psi-caroten-8'-al [PMID 17034753]; Arsenic Trioxide [PMID 20458559, 27829220]; Bisphenol B [PMID 34186270]; CGP 52608 [PMID 28238834]; Gold [PMID 36057382]; N(alpha)-methyl-L-tryptophan [PMID 31054353]; Resveratrol [PMID 19371625]; Yessotoxin [PMID 30679557]; acrolein [PMID 32699268]; all-trans-retinoic acid [PMID 21934132, 33167477]; alpha-pinene [PMID 32699268]; amiodarone [PMID 15342952, 17567588, 19224547]; amitriptyline [PMID 15342952, 17175557, 17567588]; azoxystrobin [PMID 33512557]; benzo[a]pyrene [PMID 25435355, 27901495]; benzo[a]pyrene diol epoxide I [PMID 20382639]; beta-carotene [PMID 17034753]; bisphenol A [PMID 19371625, 25181051, 28582417, 29275510, 30903817, 32145629 and 4 more]; bisphenol F [PMID 34186270]; carbamazepine [PMID 25979313].
ASAH1 is affected by chlorpromazine [PMID 17175557]; cisplatin [PMID 27392435]; clarithromycin [PMID 15342952]; clozapine [PMID 15342952, 17175557]; copper(II) sulfate [PMID 19549813]; cyclosporin A [PMID 25562108]; dicrotophos [PMID 28302478]; diethylstilbestrol [PMID 36621641]; disopyramide [PMID 15342952]; dorsomorphin [PMID 27188386]; erythromycin A [PMID 17175557]; fenfluramine [PMID 22140631]; flecainide [PMID 15342952, 17175557]; fluoxetine [PMID 15342952, 17567588]; gamma-linolenic acid [PMID 20664735]; genistein [PMID 19371625]; hydrogen peroxide [PMID 34581912]; imipramine [PMID 15342952, 17567588]; ivermectin [PMID 32959892]; lead(0) [PMID 28903495]; methapyrilene [PMID 28935588]; methyl methanesulfonate [PMID 23649840]; nickel sulfate [PMID 16780908]; ofloxacin [PMID 17175557]; ouabain [PMID 17268060].
ASAH1 is affected by ozone [PMID 32699268]; paracetamol [PMID 22230336]; perhexiline [PMID 15342952, 17175557]; phenylmercury acetate [PMID 26272509, 27188386]; picoxystrobin [PMID 33512557]; protein kinase inhibitor [PMID 28003376]; quercetin [PMID 21632981]; sertraline [PMID 15342952]; sodium arsenite [PMID 20816728]; sotalol [PMID 17175557]; sulindac sulfide [PMID 16184548]; tamoxifen [PMID 15342952, 17175557, 17567588]; thioridazine [PMID 17175557]; torkinib [PMID 30679557]; valproic acid [PMID 23179753, 25979313, 27188386, 28001369, 29154799]; volatile organic compound [PMID 32699268]; zearalenone [PMID 19371625]; zimeldine [PMID 15342952, 17175557].
ASAH1 is in a complex with RORA.